Type: protein
Organism: Homo sapiens

Curated causal relations that act on it:
- EPHB1 (Ephrin type-B receptor 1) up-regulates the activity of [this protein] by phosphorylation at Tyr1276 (DGSFIGQySGKKEKE).
  Evidence (PMID 24023801; Homo sapiens, HEK-293 cell): EphB receptors were found to induce phosphorylation of [this protein] on the tyrosine residue within the FIGQY ankyrin binding motif, inhibiting ankyrin recruitment. Furthermore, [this protein] phospho-FIGQY levels in the SC were decreased in EphB1/3 and EphB1/2/3 null mice and increased in mutant mice overexpressing constitutively active EphB2 kinase.
- EPHB2 (Ephrin type-B receptor 2) up-regulates the activity of [this protein] by phosphorylation at Tyr1276 (DGSFIGQySGKKEKE).
  Evidence (PMID 24023801; Homo sapiens, HEK-293 cell): EphB receptors were found to induce phosphorylation of [this protein] on the tyrosine residue within the FIGQY ankyrin binding motif, inhibiting ankyrin recruitment. Furthermore, [this protein] phospho-FIGQY levels in the SC were decreased in EphB1/3 and EphB1/2/3 null mice and increased in mutant mice overexpressing constitutively active EphB2 kinase.

Regulated entity: NRCAM
Identifier: Q92823
Protein name: Neuronal cell adhesion molecule